MNXR164149: glycoprotein 2-beta-D-xylosyltransferase

Reaction: UDP + H(+) + a beta-D-GlcNAc-(1->2)-alpha-D-Man-(1->3)-[alpha-D-Man-(1->6)]-[beta-D-Xyl-(1->2)]-beta-D-Man-(1->4)-beta-D-GlcNAc-(1->4)-beta-D-GlcNAc-N-Asn-[protein] = UDP-alpha-D-xylose + an N(4)-{beta-D-GlcNAc-(1->2)-alpha-D-Man-(1->3)-[alpha-D-Man-(1->6)]-beta-D-Man-(1->4)-beta-D-GlcNAc-(1->4)-beta-D-GlcNAc}-L-Asn residue
Mass and charge balanced.
Compounds:
- UDP (MNXM1102128; chebi:58223), C9H11N2O12P2, charge -3, SMILES O=C1C=CN([C@@H]2O[C@H](COP(=O)([O-])OP(=O)([O-])[O-])[C@@H](O)[C@H]2O)C(=O)N1
- H(+) (MNXM1; mnx:PROTON), H, charge 1, SMILES [H+]
- a beta-D-GlcNAc-(1->2)-alpha-D-Man-(1->3)-[alpha-D-Man-(1->6)]-[beta-D-Xyl-(1->2)]-beta-D-Man-(1->4)-beta-D-GlcNAc-(1->4)-beta-D-GlcNAc-N-Asn-[protein] (MNXM743929; metacycM:Man3-GlcNAc3-Xyl-Proteins), C51H83N5O36*2, charge 0, SMILES [*]N[C@@H](CC(=O)N[C@@H]1O[C@H](CO)[C@@H](O[C@@H]2O[C@H](CO)[C@@H](O[C@@H]3O[C@H](CO[C@H]4O[C@H](CO)[C@@H](O)[C@H](O)[C@@H]4O)[C@@H](O)[C@H](O[C@H]4O[C@H](CO)[C@@H](O)[C@H](O)[C@@H]4O[C@@H]4O[C@H](CO)[C@@H](O)[C@H](O)[C@H]4NC(C)=O)[C@@H]3O[C@@H]3OC[C@@H](O)[C@H](O)[C@H]3O)[C@H](O)[C@H]2NC(C)=O)[C@H](O)[C@H]1NC(C)=O)C([*])=O
- UDP-alpha-D-xylose (MNXM1363954; chebi:57632), C14H20N2O16P2, charge -2, SMILES O=C1C=CN([C@@H]2O[C@H](COP(=O)([O-])OP(=O)([O-])O[C@H]3OC[C@@H](O)[C@H](O)[C@H]3O)[C@@H](O)[C@H]2O)C(=O)N1
- an N(4)-{beta-D-GlcNAc-(1->2)-alpha-D-Man-(1->3)-[alpha-D-Man-(1->6)]-beta-D-Man-(1->4)-beta-D-GlcNAc-(1->4)-beta-D-GlcNAc}-L-Asn residue (MNXM729127; chebi:60615), C46H75N5O32*2, charge 0, SMILES [*]N[C@@H](CC(=O)N[C@@H]1O[C@H](CO)[C@@H](O[C@@H]2O[C@H](CO)[C@@H](O[C@@H]3O[C@H](CO[C@H]4O[C@H](CO)[C@@H](O)[C@H](O)[C@@H]4O)[C@@H](O)[C@H](O[C@H]4O[C@H](CO)[C@@H](O)[C@H](O)[C@@H]4O[C@@H]4O[C@H](CO)[C@@H](O)[C@H](O)[C@H]4NC(C)=O)[C@@H]3O)[C@H](O)[C@H]2NC(C)=O)[C@H](O)[C@H]1NC(C)=O)C([*])=O
EC numbers: 2.4.2.38 (glycoprotein 2-beta-D-xylosyltransferase)

The same reaction in each source database:
- MetaCyc RXN-19007: UDP-alpha-D-xylose + Man3(GlcNAc)3-[protein] => a beta-D-GlcNAc-(1->2)-alpha-D-Man-(1->3)-[alpha-D-Man-(1->6)]-[beta-D-Xyl-(1->2)]-beta-D-Man-(1->4)-beta-D-GlcNAc-(1->4)-beta-D-GlcNAc-N-Asn-[protein] + UDP + H+
- ModelSEED rxn45001: UDP-xylose + 2-N-linked-Glycan = UDP + Man3-GlcNAc3-Xyl-Proteins
